Reactions of EC class 2.3.1 outside named pathways (BKMS-react) (part 5 of 6)

- N-terminal methionine Nalpha-acetyltransferase NatC (EC 2.3.1.256): acetyl-CoA + an N-terminal-L-methionyl-L-leucyl-[L-A double-stranded RNA virus major coat protein] = an N-terminal-Nalpha-acetyl-L-methionyl-L-leucyl-[L-A double-stranded RNA virus major coat protein] + CoA
   note: natural substrates
   ids: BRENDA BS438139
- N-terminal methionine Nalpha-acetyltransferase NatC (EC 2.3.1.256): acetyl-CoA + an N-terminal-L-methionyl-L-leucyl-[mTOR protein] = an N-terminal-Nalpha-acetyl-L-methionyl-L-leucyl-[mTOR protein] + CoA
   note: natural substrates
   ids: BRENDA BS438140
- N-terminal methionine Nalpha-acetyltransferase NatC (EC 2.3.1.256): acetyl-CoA + an N-terminal-L-methionyl-L-leucyl-[RNP F protein] = an N-terminal-Nalpha-acetyl-L-methionyl-L-leucyl-[RNP F protein] + CoA
   note: natural substrates
   ids: BRENDA BS438142
- N-terminal methionine Nalpha-acetyltransferase NatC (EC 2.3.1.256): acetyl-CoA + an N-terminal-L-methionyl-L-leucyl-[RNP H protein] = an N-terminal-Nalpha-acetyl-L-methionyl-L-leucyl-[RNP H protein] + CoA
   note: natural substrates
   ids: BRENDA BS438143
- N-terminal methionine Nalpha-acetyltransferase NatC (EC 2.3.1.256); N-terminal methionine Nalpha-acetyltransferase NatE (EC 2.3.1.258): acetyl-CoA + an N-terminal-L-methionyl-L-methionyl-[protein] = an N-terminal-Nalpha-acetyl-L-methionyl-L-methionyl-[protein] + CoA
   note: natural substrates
   ids: BRENDA BS438145
- N-terminal methionine Nalpha-acetyltransferase NatE (EC 2.3.1.258): acetyl-CoA + an N-terminal-L-methionyl-L-phenylalanyl-L-tyrosyl-[Scc1 protein] = an N-terminal-Nalpha-acetyl-L-methionyl-L-phenylalanyl-L-tyrosyl-[Scc1 protein] + CoA
   note: natural substrates
   ids: BRENDA BS438146
- N-terminal amino-acid Nalpha-acetyltransferase NatA (EC 2.3.1.255): acetyl-CoA + an N-terminal-lysinyl-[androgen receptor] = an N-terminal-Nalpha-acetyl-lysinyl-[androgen receptor] + CoA
   note: natural substrates
   ids: BRENDA BS438161
- N-terminal amino-acid Nalpha-acetyltransferase NatA (EC 2.3.1.255): acetyl-CoA + an N-terminal-methionyl-[RPM1 protein] = an N-terminal-Nalpha-acetyl-methionyl-[RPM1 protein] + CoA
   note: natural substrates
   ids: BRENDA BS438162
- N-terminal amino-acid Nalpha-acetyltransferase NatA (EC 2.3.1.255): acetyl-CoA + an N-terminal-methionyl-[SNC1 protein] = an N-terminal-Nalpha-acetyl-methionyl-[SNC1 protein] + CoA
   note: natural substrates
   ids: BRENDA BS438163
- N-terminal methionine Nalpha-acetyltransferase NatC (EC 2.3.1.256): acetyl-CoA + N-terminal-L-methionyl-L-phenylalanyl-[Arl3 protein] = N-terminal-Nalpha-acetyl-L-methionyl-L-phenylalanyl-[Arl3 protein] + CoA
   note: natural substrates
   ids: BRENDA BS438170
- D-amino-acid N-acetyltransferase (EC 2.3.1.36): acetyl-CoA + D-proline = CoA + N-acetyl-D-proline
   note: natural substrates
   ids: BRENDA BS320819
- N-terminal amino-acid Nalpha-acetyltransferase NatA (EC 2.3.1.255): acetyl-CoA + [histone 2B] = an N-terminal-Nalpha-acetyl-[histone 2B] + CoA
   note: natural substrates
   ids: BRENDA BS438175
- N-terminal amino-acid Nalpha-acetyltransferase NatA (EC 2.3.1.255): acetyl-CoA + [iso-1-cytochrome c] = an N-terminal-Nalpha-acetyl-[iso-1-cytochrome c] + CoA
   note: natural substrates
   ids: BRENDA BS438176
- [ribosomal protein S18]-alanine N-acetyltransferase (EC 2.3.1.266): acetyl-CoA + an N-terminal L-alanyl-[L-A virus major coat protein] = CoA + an N-terminal N-acetyl-L-alanyl-[L-A virus major coat protein]
   note: natural substrates, generic
   ids: BRENDA BS442252
- N-terminal amino-acid Nalpha-acetyltransferase NatA (EC 2.3.1.255): acetyl-CoA + [Runx2] = [Runx2]-N-terminal-N6-acetyl-L-lysine + CoA
   note: natural substrates
   ids: BRENDA BS438171
- acetyl-CoA C-acetyltransferase (EC 2.3.1.9): acetyl-CoA + [acetyl-CoA C-acetyltransferase]-L-cysteine = [acetyl-CoA C-acetyltransferase]-S-acetyl-L-cysteine + CoA
   note: natural substrates
   ids: BRENDA BR52731
- acetyl-CoA C-acetyltransferase (EC 2.3.1.9): [acetyl-CoA C-acetyltransferase]-S-acetyl-L-cysteine + acetyl-CoA = acetoacetyl-CoA + [acetyl-CoA C-acetyltransferase]-L-cysteine
   note: natural substrates
   ids: BRENDA BR52732
- histone acetyltransferase (EC 2.3.1.48): acetyl-CoA + [histone H3]-L-lysine14 = CoA + [histone H3]-N6-acetyl-L-lysine14
   note: natural substrates
   ids: BRENDA BS454282
- histone acetyltransferase (EC 2.3.1.48): acetyl-CoA + [histone H3]-L-lysine18 = CoA + [histone H3]-N6-acetyl-L-lysine18
   note: natural substrates
   ids: BRENDA BS454283
- histone acetyltransferase (EC 2.3.1.48): acetyl-CoA + [histone H3]-L-lysine23 = CoA + [histone H3]-N6-acetyl-L-lysine23
   note: natural substrates
   ids: BRENDA BS454285
- histone acetyltransferase (EC 2.3.1.48): acetyl-CoA + [histone H4]-L-lysine12 = CoA + [histone H4]-N6-acetyl-L-lysine12
   note: natural substrates
   ids: BRENDA BS454290
- D-amino-acid N-acetyltransferase (EC 2.3.1.36): acetyl-CoA + D-methionine = CoA + N-acetyl-D-methionine
   note: natural substrates
   ids: BRENDA BS320821
- actin N-acetyltransferase (EC 2.3.1.B44): acetyl-CoA + an actin N-terminus = a N-acetylactin + CoA
   note: natural substrates
   ids: BRENDA BR53141
- N-terminal amino-acid Nalpha-acetyltransferase NatA (EC 2.3.1.255): acetyl-CoA + an N-terminal-amino acid-[protein] = an N-terminal-Nalpha-acetyl-amino acid-[protein] + CoA
   note: natural substrates
   ids: BRENDA BS454246
- histone acetyltransferase (EC 2.3.1.48): acetyl-CoA + N-terminal L-lysyl-[beta-catenin] = CoA + H+ + N-terminal Nalpha-acetyl-lysyl-[beta-catenin]
   note: natural substrates
   ids: BRENDA BS454257
- histone acetyltransferase (EC 2.3.1.48): acetyl-CoA + N-terminal L-lysyl-[Hsp70] = CoA + H+ + N-terminal Nalpha-acetyl-L-lysyl-[Hsp70]
   note: natural substrates
   ids: BRENDA BS454258
- N-terminal methionine Nalpha-acetyltransferase NatB (EC 2.3.1.254): acetyl-CoA + N-terminal L-methionyl-L-glutaminyl-[influenza virus PA-X] = N-terminal Nalpha-acetyl-L-methionyl-L-glutaminyl-[influenza virus PA-X] + CoA
   note: natural substrates
   ids: BRENDA BS454259
- N-terminal L-serine Nalpha-acetyltransferase NatD (EC 2.3.1.257): acetyl-CoA + N-terminal-L-seryl1-[histone H2A] = N-terminal-Nalpha-acetyl-L-seryl1-[histone H2A] + CoA
   note: natural substrates
   ids: BRENDA BS454260
- N-terminal L-serine Nalpha-acetyltransferase NatD (EC 2.3.1.257): acetyl-CoA + N-terminal-L-seryl1-[histone H4] = N-terminal-Nalpha-acetyl-L-seryl1-[histone H4] + CoA
   note: natural substrates
   ids: BRENDA BS454261
- [protein]-L-lysine N-acetyltransferase (EC 2.3.1.B34): acetyl-CoA + [AceA]-L-Lys = CoA + [AceA]-N6-acetyl-L-Lys
   note: natural substrates
   ids: BRENDA BS454262
- [protein]-L-lysine N-acetyltransferase (EC 2.3.1.B34): acetyl-CoA + [AceK]-L-Lys = CoA + [AceK]-N6-acetyl-L-Lys
   note: natural substrates
   ids: BRENDA BS454263
- [protein]-L-lysine N-acetyltransferase (EC 2.3.1.B34): acetyl-CoA + [ACS]-L-Lys = CoA + [ACS]-N6-acetyl-L-Lys
   note: natural substrates
   ids: BRENDA BS454264
- histone acetyltransferase (EC 2.3.1.48): acetyl-CoA + [ATM]-L-lysine = CoA + [ATM]-N6-acetyl-L-lysine
   note: natural substrates
   ids: BRENDA BS454265
- histone acetyltransferase (EC 2.3.1.48): acetyl-CoA + [AuA]-L-lysine125 = CoA + [AuA]-N6-acetyl-L-lysine125
   note: natural substrates
   ids: BRENDA BS454266
- histone acetyltransferase (EC 2.3.1.48): acetyl-CoA + [AuA]-L-lysine75 = CoA + [AuA]-N6-acetyl-L-lysine75
   note: natural substrates
   ids: BRENDA BS454267
- histone acetyltransferase (EC 2.3.1.48): acetyl-CoA + [beta-catenin]-L-lysine = CoA + [beta-catenin]-N6-acetyl-L-lysine
   note: natural substrates
   ids: BRENDA BS454268
- [protein]-L-lysine N-acetyltransferase (EC 2.3.1.B34): acetyl-CoA + [BsAcsA]-L-Lys = CoA + [BsAcsA]-N6-acetyl-L-Lys
   note: natural substrates
   ids: BRENDA BS454269
- histone acetyltransferase (EC 2.3.1.48): acetyl-CoA + [c-myc]-L-lysine = CoA + [c-myc]-N6-acetyl-L-lysine
   note: natural substrates
   ids: BRENDA BS454270
- histone acetyltransferase (EC 2.3.1.48): acetyl-CoA + [CDC6]-L-lysine = CoA + [CDC6]-N6-acetyl-L-lysine
   note: natural substrates
   ids: BRENDA BS454271
- histone acetyltransferase (EC 2.3.1.48): acetyl-CoA + [connexin 43]-L-lysine = CoA + [connexin 43]-N6-acetyl-L-lysine
   note: natural substrates
   ids: BRENDA BS454272
- histone acetyltransferase (EC 2.3.1.48): acetyl-CoA + [E2F1]-L-lysine = CoA + [E2F1]-N6-acetyl-L-lysine
   note: natural substrates
   ids: BRENDA BS454274
- histone acetyltransferase (EC 2.3.1.48): acetyl-CoA + [Foxo1]-L-lysine = CoA + [Foxo1]-N6-acetyl-L-lysine
   note: natural substrates
   ids: BRENDA BS454276
- histone acetyltransferase (EC 2.3.1.48): acetyl-CoA + [HBsu]-L-lysine = CoA + [HBsu]-N6-acetyl-L-lysine
   note: natural substrates
   ids: BRENDA BS454277
- histone acetyltransferase (EC 2.3.1.48): acetyl-CoA + [histone H2A]-L-lysine5 = CoA + [histone H2A]-N6-acetyl-L-lysine5
   note: natural substrates
   ids: BRENDA BS454278
- histone acetyltransferase (EC 2.3.1.48): acetyl-CoA + [histone H2B]-L-lysine12 = CoA + [histone H2B]-N6-acetyl-L-lysine12
   note: natural substrates
   ids: BRENDA BS454279
- histone acetyltransferase (EC 2.3.1.48): acetyl-CoA + [histone H2B]-L-lysine15 = CoA + [histone H2B]-N6-acetyl-L-lysine15
   note: natural substrates
   ids: BRENDA BS454280
- histone acetyltransferase (EC 2.3.1.48): acetyl-CoA + [histone H3]-L-lysine20 = CoA + [histone H3]-N6-acetyl-L-lysine20
   note: natural substrates
   ids: BRENDA BS454284
- histone acetyltransferase (EC 2.3.1.48): acetyl-CoA + [histone H3]-L-lysine56 = CoA + [histone H3]-N6-acetyl-L-lysine56
   note: natural substrates
   ids: BRENDA BS454286
- histone acetyltransferase (EC 2.3.1.48): acetyl-CoA + [histone H4]-L-lysin16 = CoA + [histone H4]-N6-acetyl-L-lysine16
   note: natural substrates, protein
   ids: BRENDA BS454289
- histone acetyltransferase (EC 2.3.1.48): acetyl-CoA + [NFkappaB]-L-lysine = CoA + [NFkappaB]-N6-acetyl-L-lysine
   note: natural substrates
   ids: BRENDA BS454297
- histone acetyltransferase (EC 2.3.1.48): acetyl-CoA + [p27]-L-lysine = CoA + [p27]-N6-acetyl-L-lysine
   note: natural substrates
   ids: BRENDA BS454298
- histone acetyltransferase (EC 2.3.1.48): acetyl-CoA + [p53]-L-lysine120 = CoA + [p53]-N6-acetyl-L-lysine120
   note: natural substrates
   ids: BRENDA BS454299
- histone acetyltransferase (EC 2.3.1.48): acetyl-CoA + [PGC-1alpha]-L-lysine = CoA + [PGC-1alpha]-N6-acetyl-L-lysine
   note: natural substrates
   ids: BRENDA BS454301
- histone acetyltransferase (EC 2.3.1.48): acetyl-CoA + [PGC-1]-L-lysine = CoA + [PGC-1]-N6-acetyl-L-lysine
   note: natural substrates
   ids: BRENDA BS454302
- histone acetyltransferase (EC 2.3.1.48): acetyl-CoA + [PTEN]-L-lysine = CoA + [PTEN]-N6-acetyl-L-lysine
   note: natural substrates
   ids: BRENDA BS454304
- [protein]-L-lysine N-acetyltransferase (EC 2.3.1.B34): acetyl-CoA + [SeAcs]-L-Lys = CoA + [SeAcs]-N6-acetyl-L-Lys
   note: natural substrates
   ids: BRENDA BS454305
- histone acetyltransferase (EC 2.3.1.48): acetyl-CoA + [STAT3]-L-lysine = CoA + [STAT3]-N6-acetyl-L-lysine
   note: natural substrates
   ids: BRENDA BS454306
- histone acetyltransferase (EC 2.3.1.48): acetyl-CoA + [TIP5]-L-lysine = CoA + [TIP5]-N6-acetyl-L-lysine
   note: natural substrates
   ids: BRENDA BS454307
- histone acetyltransferase (EC 2.3.1.48): acetyl-CoA + [TRRAP]-L-lysine = CoA + [TRRAP]-N6-acetyl-L-lysine
   note: natural substrates
   ids: BRENDA BS454308
- arylamine N-acetyltransferase (EC 2.3.1.5): acetyl-CoA + UDP-2-acetamido-3-amino-2,3-dideoxy-D-glucuronic acid = CoA + UDP-2,3-diacetamido-2,3-dideoxy-D-glucuronic acid
   note: natural substrates
   ids: BRENDA BS390163
- diamine N-acetyltransferase (EC 2.3.1.57): acetyl-CoA + N1-acetylspermine = CoA + N1,N12-diacetylspermine
   note: natural substrates
   ids: BRENDA BS321087
- phosphinothricin acetyltransferase (EC 2.3.1.183): acetyl-CoA + bialaphos = CoA + L-N-acetylphosphinothricin bialophos
   note: natural substrates
   ids: BRENDA BS386195
- lipid IVA palmitoyltransferase (EC 2.3.1.251): 1-palmitoyl-2-acyl-sn-glycero-3-phosphocholine + 3-O-deacyl lipid X = 2-acyl-sn-glycero-3-phosphocholine + lipid X
   note: natural substrates, generic
   ids: BRENDA BS432566
- 13-hydroxylupanine O-tigloyltransferase (EC 2.3.1.93): tigloyl-CoA + 13-alpha-hydroxymultiflorine = CoA + 13-tigloyloxymultiflorine
   note: natural substrates
   ids: BRENDA BS321495
- D-amino-acid N-acetyltransferase (EC 2.3.1.36): propionyl-CoA + D-leucine = CoA + N-propionyl-D-leucine
   note: natural substrates
   ids: BRENDA BS320836
- D-amino-acid N-acetyltransferase (EC 2.3.1.36): propionyl-CoA + D-glutamine = CoA + N-propionyl-D-glutamine
   note: natural substrates
   ids: BRENDA BS320837
- D-amino-acid N-acetyltransferase (EC 2.3.1.36): propionyl-CoA + D-allo-isoleucine = CoA + N-propionyl-D-allo-isoleucine
   note: natural substrates
   ids: BRENDA BS320838
- 10-deacetylbaccatin III 10-O-acetyltransferase (EC 2.3.1.167): propionyl-CoA + 10-deacetylbaccatin III = CoA + 10-deacetyl-10-propionylbaccatin III
   note: natural substrates
   ids: BRENDA BS386668
- D-amino-acid N-acetyltransferase (EC 2.3.1.36): propionyl-CoA + D-serine = CoA + N-propionyl-D-serine
   note: natural substrates
   ids: BRENDA BS320835
- beta-ketoacyl-[acyl-carrier-protein] synthase III (EC 2.3.1.180): propionyl-CoA + malonyl-[acyl-carrier protein] = 3-oxo-valeryl-[acyl-carrier protein] + CoA + CO2
   note: natural substrates, protein
   ids: BRENDA BS380736
- D-amino-acid N-acetyltransferase (EC 2.3.1.36): propionyl-CoA + D-tryptophan = CoA + N2-propionyl-D-tryptophan
   note: natural substrates
   ids: BRENDA BS320815
- [protein]-L-lysine N-acetyltransferase (EC 2.3.1.B34): propionyl-CoA + [AcsA]-L-Lys = CoA + [AcsA]-N6-propionyl-L-Lys
   note: natural substrates
   ids: BRENDA BS454470
- [protein]-L-lysine N-acetyltransferase (EC 2.3.1.B34): propionyl-CoA + [PprE]-L-Lys = CoA + [PprE]-N6-propionyl-L-Lys
   note: natural substrates
   ids: BRENDA BS454471
- heptylquinolone synthase (EC 2.3.1.B38): octanoyl-CoA + 2-aminobenzoylacetate = 2-heptylquinolin-4(1H)-one + CO2 + H2O
   note: natural substrates
   ids: BRENDA BR51686
- diacylglycerol O-acyltransferase (EC 2.3.1.20): octanoyl-CoA + 1,2-di-(cis-9-octadecenoyl)-sn-glycerol = CoA + 1,2-di-(cis-9-octadecenoyl)-3-octanoyl-sn-glycerol
   note: natural substrates
   ids: BRENDA BS434709
- 1-acylglycerophosphocholine O-acyltransferase (EC 2.3.1.23): alpha-linolenoyl-CoA + 1-oleoyl-lysophosphatidylcholine = CoA + 1-oleoyl-2-alpha-linolenoyl-lysophosphatidylcholine
   note: natural substrates
   ids: BRENDA BS454328
- 1-acylglycerophosphocholine O-acyltransferase (EC 2.3.1.23): alpha-linolenoyl-CoA + 1-oleoyl-sn-glycero-3-phosphocholine = CoA + 1-oleoyl-2-alpha-linolenoyl-sn-glycero-3-phosphocholine
   note: natural substrates
   ids: BRENDA BS454329
- acyl-homoserine-lactone synthase (EC 2.3.1.184): S-adenosyl-L-methionine + hexanoyl-[acyl-carrier protein] = 5'-methylthioadenosine + N-hexanoyl-L-homoserine-1,4-lactone + [acyl-carrier protein]
   note: natural substrates, protein
   ids: BRENDA BS380751
- acyl-homoserine-lactone synthase (EC 2.3.1.184): N-hexanoyl-[acyl-carrier protein] + S-adenosyl-L-methionine = [acyl-carrier protein] + S-methyl-5'-thioadenosine + N-hexanoyl-L-homoserine lactone
   note: natural substrates, generic, protein
   ids: BRENDA BS419482
- acyl-homoserine-lactone synthase (EC 2.3.1.184): S-adenosyl-L-methionine + 3-hydroxybutyryl-[acyl-carrier protein] = 5'-methylthioadenosine + N-3-hydroxybutyryl-L-homoserine-1,4-lactone + [acyl-carrier protein]
   note: natural substrates, protein
   ids: BRENDA BS380744
- acyl-homoserine-lactone synthase (EC 2.3.1.184): S-adenosyl-L-methionine + 3-oxododecanoyl-[acyl-carrier protein] = 5'-methylthioadenosine + N-3-oxododecanoyl-L-homoserine-1,4-lactone + [acyl-carrier protein]
   note: natural substrates, protein
   ids: BRENDA BS380746
- acyl-homoserine-lactone synthase (EC 2.3.1.184): S-adenosyl-L-methionine + 3-oxodecanoyl-[acyl-carrier protein] = 5'-methylthioadenosine + N-3-oxodecanoyl-L-homoserine-1,4-lactone + [acyl-carrier protein]
   note: natural substrates, protein
   ids: BRENDA BS380745
- acyl-homoserine-lactone synthase (EC 2.3.1.184): S-adenosyl-L-methionine + decanoyl-[acyl-carrier protein] = 5'-methylthioadenosine + N-decanoyl-L-homoserine-1,4-lactone + [acyl-carrier protein]
   note: natural substrates, protein
   ids: BRENDA BS380750
- acyl-homoserine-lactone synthase (EC 2.3.1.184): N-decanoyl -[acyl-carrier protein] + S-adenosyl-L-methionine = [acyl-carrier protein] + S-methyl-5'-thioadenosine + N-decanoyl -L-homoserine lactone
   note: natural substrates, generic, protein
   ids: BRENDA BS419479
- acyl-homoserine-lactone synthase (EC 2.3.1.184): 3-hydroxydecanoyl-[acyl-carrier protein] + S-adenosyl-L-methionine = [acyl-carrier protein] + S-methyl-5'-thioadenosine + N-3-hydroxydecanoyl-L-homoserine lactone
   note: natural substrates, protein
   ids: BRENDA BS419471
- acyl-homoserine-lactone synthase (EC 2.3.1.184): N-butanoyl-[acyl-carrier protein] + S-adenosyl-L-methionine = [acyl-carrier protein] + S-methyl-5'-thioadenosine + N-butanoyl-L-homoserine lactone
   note: natural substrates, generic, protein
   ids: BRENDA BS419475
- lovastatin nonaketide synthase (EC 2.3.1.161): (4E,6E)-3-oxoocta-4,6-dienoyl-S-ACP + S-adenosyl-L-methionine = (4E,6E)-2-methyl-3-oxoocta-4,6-dienoyl-S-ACP + S-adenosyl-L-homocysteine
   note: natural substrates
   ids: BRENDA BS434496
- tRNAPhe {7-[3-amino-3-(methoxycarbonyl)propyl]wyosine37-N}-methoxycarbonyltransferase (EC 2.3.1.231): S-adenosyl-L-methionine + 7-[(3S)-3-amino-3-(methoxycarbonyl)propyl]wyosine37 in tRNAPhe + CO2 = S-adenosyl-L-homocysteine + wybutosine37 in tRNAPhe
   note: natural substrates, generic, nucleotide
   ids: BRENDA BR50798
- tRNAPhe {7-[3-amino-3-(methoxycarbonyl)propyl]wyosine37-N}-methoxycarbonyltransferase (EC 2.3.1.231): S-adenosyl-L-methionine + 7-[(3S)-3-amino-3-(methoxycarbonyl)propyl]wyosine72 in tRNAPhe + CO2 = S-adenosyl-L-homocysteine + wybutosine in tRNAPhe
   note: natural substrates, generic, nucleotide
   ids: BRENDA BS425010
- glycerol-3-phosphate 1-O-acyltransferase (EC 2.3.1.15); glycerol-3-phosphate 2-O-acyltransferase (EC 2.3.1.198): omega-hydroxy-acyl-CoA + sn-glycerol 3-phosphate = CoA + 2-omega-hydroxy-acyl-sn-glycerol 3-phosphate
   note: natural substrates
   ids: BRENDA BS454454
- glycerol-3-phosphate 1-O-acyltransferase (EC 2.3.1.15); glycerol-3-phosphate 2-O-acyltransferase (EC 2.3.1.198): omega-hydroxy-acyl-CoA + sn-glycerol 3-phosphate = CoA + 1-omega-hydroxy-acyl-sn-glycerol 3-phosphate
   note: natural substrates
   ids: BRENDA BS454452
- glycerol-3-phosphate 1-O-acyltransferase (EC 2.3.1.15): dicarboxylic acyl-CoA + sn-glycerol 3-phosphate = CoA + 1-dicarboxylic acyl-sn-glycerol 3-phosphate
   note: natural substrates
   ids: BRENDA BS454384
- glycerol-3-phosphate 1-O-acyltransferase (EC 2.3.1.15); glycerol-3-phosphate 2-O-acyltransferase (EC 2.3.1.198): dicarboxylic acyl-CoA + sn-glycerol 3-phosphate = CoA + 2-dicarboxylic acyl-sn-glycerol 3-phosphate
   note: natural substrates
   ids: BRENDA BS454385
- glycerol-3-phosphate 2-O-acyltransferase (EC 2.3.1.198): 9(10),16-dihydroxyhexadecanoyl-CoA + sn-glycerol 3-phosphate = CoA + 2-(9(10),16-dihydroxyhexadecanoyl)-sn-glycerol 3-phosphate
   note: natural substrates
   ids: BRENDA BS454212
- glycerol-3-phosphate 1-O-acyltransferase (EC 2.3.1.15): docosahexaenoyl-CoA + sn-glycerol 3-phosphate = CoA + 1-docosahexaenoyl-sn-glycerol 3-phosphate
   note: natural substrates
   ids: BRENDA BS420626
- glycerol-3-phosphate 1-O-acyltransferase (EC 2.3.1.15): omega-hydroxy acyl-CoA + sn-glycerol 3-phosphate = CoA + 1-omega-hydroxy acyl-sn-glycerol 3-phosphate
   note: natural substrates, generic
   ids: BRENDA BS454451
- curcumin synthase (EC 2.3.1.217): feruloyl-CoA + cinnamoyl-diketide-N-acetylcysteamine + H2O = CoA + cinnamoylferuloylmethane + N-acetylcysteamine + CO2
   note: natural substrates
   ids: BRENDA BS421965
- rosmarinate synthase (EC 2.3.1.140): 4-coumaroyl-CoA + 3-(3,4-dihydroxyphenyl)lactate = CoA + 2-O-(4-coumaroyl)-3-(3,4-dihydroxyphenyl)lactate
   note: natural substrates
   ids: BRENDA BS320507
- flavonol-3-O-triglucoside O-coumaroyltransferase (EC 2.3.1.173): 4-coumaroyl-CoA + a flavonol 3-O-[beta-D-glucosyl-(1->2)-beta-D-glucosyl-(1->2)-beta-D-glucoside] = CoA + a flavonol 3-O-[6-(4-coumaroyl)-beta-D-glucosyl-(1->2)-beta-D-glucosyl-(1->2)-beta-D-glucoside]
   note: natural substrates, generic
   ids: BRENDA BR48510
- indoleacetylglucose-inositol O-acyltransferase (EC 2.3.1.72): 1-O-(indol-3-yl)acetyl-beta-D-glucose + myo-inositol = D-glucose + O-(indol-3-yl)acetyl-myo-inositol
   note: natural substrates
   ids: BRENDA BR44074
- dolichol O-acyltransferase (EC 2.3.1.123): myristoyl-CoA + dolichol = CoA + dolichyl myristate
   note: natural substrates, polymer
   ids: BRENDA BS320390
- glycylpeptide N-tetradecanoyltransferase (EC 2.3.1.97): myristoyl-CoA + glycylpeptide = N-myristoylglycylpeptide + CoA
   note: natural substrates, generic
   ids: BRENDA BS321513
- glycylpeptide N-tetradecanoyltransferase (EC 2.3.1.97): myristoyl-CoA + p60src-derived peptide = N-myristoylated p60src-derived peptide + CoA
   note: natural substrates
   ids: BRENDA BS321519
- protein S-acyltransferase (EC 2.3.1.225): myristoyl-CoA + [Gialpha1]-L-cysteine = [protein]-S-myristoyl-L-cysteine + CoA
   note: natural substrates
   ids: BRENDA BS419468
- beta-ketoacyl-[acyl-carrier-protein] synthase III (EC 2.3.1.180); mycobacterial beta-ketoacyl-[acyl carrier protein] synthase III (EC 2.3.1.301): myristoyl-CoA + malonyl-[acyl-carrier protein] = 3-oxo-palmitoyl-[acyl-carrier protein] + CoA + CO2
   note: natural substrates, protein
   ids: BRENDA BS380666
- glycylpeptide N-tetradecanoyltransferase (EC 2.3.1.97): tetradecanoyl-CoA + glycyl-HIV1 Gag protein N-terminal peptide = CoA + N-tetradecanoyl-glycyl-HIV1 Gag protein N-terminal peptide
   note: natural substrates, generic, protein
   ids: BRENDA BS407403
- glycylpeptide N-tetradecanoyltransferase (EC 2.3.1.97): tetradecanoyl-CoA + glycyl-HIV1 Nef protein N-terminal peptide = CoA + N-tetradecanoyl-glycyl-HIV1 Nef protein N-terminal peptide
   note: natural substrates, generic, protein
   ids: BRENDA BS407404
- glycylpeptide N-tetradecanoyltransferase (EC 2.3.1.97): tetradecanoyl-CoA + glycyl-pp60cSrc = CoA + N-tetradecanoyl-glycyl-pp60cSrc
   note: natural substrates
   ids: BRENDA BS407405
- glycylpeptide N-tetradecanoyltransferase (EC 2.3.1.97): tetradecanoyl-CoA + glycyl-pp60c Src = CoA + N-tetradecanoyl-glycyl-pp60c Src
   note: natural substrates
   ids: BRENDA BS407406
- glycylpeptide N-tetradecanoyltransferase (EC 2.3.1.97): tetradecanoyl-CoA + glycyl-pp60c-Src = CoA + N-tetradecanoyl-glycyl-pp60c-Src
   note: natural substrates
   ids: BRENDA BS407407
- protein acetyllysine N-acetyltransferase (EC 2.3.1.286): [protein]-N6-acetyl-L-lysine + NAD+ + H2O = [protein]-L-lysine + 2''-O-acetyl-ADP-D-ribose + nicotinamide
   note: natural substrates, protein
   ids: BRENDA BR51227
- protein acetyllysine N-acetyltransferase (EC 2.3.1.286): NAD+ + [protein]-N6-acyl-L-lysine = nicotinamide + [protein]-L-lysine + 2'-O-acyl-ADP-ribose
   note: natural substrates, generic, protein
   ids: BRENDA BS436528
- protein-long-chain fatty-acyl-lysine deacylase (NAD+) (EC 2.3.1.B41): NAD+ + [protein]-N6-palmitoyl-L-lysine = nicotinamide + [protein]-L-lysine + 2'-O-palmitoyl-ADP ribose
   note: natural substrates, protein
   ids: BRENDA BR51228
- protein-lysine desuccinylase (NAD+) (EC 2.3.1.B43): NAD+ + [protein]-N6-succinyl-L-lysine = nicotinamide + [protein]-L-lysine + 2'-O-succinyl-ADP-ribose
   note: natural substrates, protein
   ids: BRENDA BR51225
- protein-long-chain fatty-acyl-lysine deacylase (NAD+) (EC 2.3.1.B41): NAD+ + [histone H3]-N6-acetyl-L-lysine = nicotinamide + [histone H3]-L-lysine + 2'-O-acetyl-ADP-ribose
   note: natural substrates, protein
   ids: BRENDA BS429330
- protein-long-chain fatty-acyl-lysine deacylase (NAD+) (EC 2.3.1.B41): NAD+ + [histone H3]-N6-acetyl-L-lysine9 = nicotinamide + [histone H3]-L-lysine + 2'-O-acetyl-ADP ribose
   note: natural substrates, protein
   ids: BRENDA BS436526
- protein-long-chain fatty-acyl-lysine deacylase (NAD+) (EC 2.3.1.B41): NAD+ + [histone H3]-N6-palmitoyl-L-lysine9 = nicotinamide + [histone H3]-L-lysine + 2'-O-palmitoyl-ADP ribose
   note: natural substrates
   ids: BRENDA BS436527
- protein-long-chain fatty-acyl-lysine deacylase (NAD+) (EC 2.3.1.B41): NAD+ + [Per2]-N6-acetyl-L-lysine = nicotinamide + [Per2]-L-lysine + 2'-O-acetyl-ADP ribose
   note: natural substrates
   ids: BRENDA BS454437
- protein-long-chain fatty-acyl-lysine deacylase (NAD+) (EC 2.3.1.B41): NAD+ + [TNF-alpha]-N6-palmitoyl-L-lysine = nicotinamide + [TNF-alpha]-L-lysine + 2'-O-palmitoyl-ADP ribose
   note: natural substrates
   ids: BRENDA BS454439
- protein acetyllysine N-acetyltransferase (EC 2.3.1.286): NAD+ + [alpha-tubulin]-N6-acyl-L-lysine = nicotinamide + [alpha-tubulin]-L-lysine + 2'-O-acyl-ADP-ribose
   note: natural substrates, generic
   ids: BRENDA BS436516
- [archaeal chromatin protein Alba]-lysine deacetylase (EC 2.3.1.B42): NAD+ + [archaeal chromatin protein Alba]-N6-acetyl-L-lysine = nicotinamide + [archaeal chromatin protein Alba]-L-lysine + 2'-O-acetyl-ADP-ribose
   note: natural substrates, protein
   ids: BRENDA BR51229
- protein-lysine desuccinylase (NAD+) (EC 2.3.1.B43): NAD+ + [acetyl-coenzyme A synthetase]-N6-acetyl-L-lysine609 = nicotinamide + [acetyl-coenzyme A synthetase]-L-lysine609 + 2'-O-acetyl-ADP-ribose
   note: natural substrates, generic, protein
   ids: BRENDA BS429319
- [archaeal chromatin protein Alba]-lysine deacetylase (EC 2.3.1.B42): NAD+ + [archaeal chromatin protein Alba]-N6-acyl-L-lysine = nicotinamide + [archaeal chromatin protein Alba]-L-lysine + 2'-O-acyl-ADP-ribose
   note: natural substrates, generic, protein
   ids: BRENDA BS429320
- protein-lysine desuccinylase (NAD+) (EC 2.3.1.B43): NAD+ + [carbamoyl phosphate synthase 1]-N6-acetyl-L-lysine = nicotinamide + [carbamoyl phosphate synthase 1]-L-lysine + 2'-O-acetyl-ADP ribose
   note: natural substrates, protein
   ids: BRENDA BS429321
- protein-lysine desuccinylase (NAD+) (EC 2.3.1.B43): NAD+ + [carbamoyl phosphate synthase 1]-N6-succinyl-L-lysine = nicotinamide + [carbamoyl phosphate synthase 1]-L-lysine + 2'-O-succinyl-ADP ribose
   note: natural substrates, protein
   ids: BRENDA BS429323
- protein-lysine desuccinylase (NAD+) (EC 2.3.1.B43): NAD+ + [carbamoyl phosphate synthetase 1]-N6-acetyl-L-lysine = nicotinamide + [carbamoyl phosphate synthetase 1]-L-lysine + 2'-O-acetyl-ADP ribose
   note: natural substrates, protein
   ids: BRENDA BS429324
- protein-lysine desuccinylase (NAD+) (EC 2.3.1.B43): NAD+ + [carbamoyl phosphate synthetase 1]-N6-glutaryl-L-lysine = nicotinamide + [carbamoyl phosphate synthetase 1]-L-lysine + 2'-O-glutaryl-ADP-ribose
   note: natural substrates, protein
   ids: BRENDA BS429325
- protein acetyllysine N-acetyltransferase (EC 2.3.1.286): NAD+ + [chicken erythrocyte histone]-N6-acetyl-L-lysine = nicotinamide + [protein]-L-lysine + 2'-O-acetyl-ADP ribose
   note: natural substrates, protein
   ids: BRENDA BS429326
- protein-lysine desuccinylase (NAD+) (EC 2.3.1.B43): NAD+ + [Cu/Zn superoxide dismutase]-N6-succinyl-L-lysine123 = nicotinamide + [Cu/Zn superoxide dismutase]-L-lysine123 + 2'-O-succinyl-ADP-ribose
   note: natural substrates, protein
   ids: BRENDA BS429327
- protein acetyllysine N-acetyltransferase (EC 2.3.1.286): NAD+ + [DNA repair factor Ku70]-N6-acetyl-L-lysine382 = nicotinamide + [DNA repair factor Ku70]-L-lysine382 + 2'-O-acetyl-ADP-ribose
   note: natural substrates, generic, protein
   ids: BRENDA BS429328
- protein acetyllysine N-acetyltransferase (EC 2.3.1.286): NAD+ + [glutamate dehydrogenase]-N6-acetyl-L-lysine = nicotinamide + [glutamate dehydrogenase]-L-lysine + 2'-O-acetyl-ADP-ribose
   note: natural substrates, protein
   ids: BRENDA BS429329
- protein-long-chain fatty-acyl-lysine deacylase (NAD+) (EC 2.3.1.B41): NAD+ + [histone H4]-N6-acetyl-L-lysine = nicotinamide + [histone H4]-L-lysine + 2'-O-acetyl-ADP-ribose
   note: natural substrates, protein
   ids: BRENDA BS429332
- protein acetyllysine N-acetyltransferase (EC 2.3.1.286); protein-lysine desuccinylase (NAD+) (EC 2.3.1.B43): NAD+ + [isocitrate dehydrogenase 2]-N6-acetyl-L-lysine = nicotinamide + [isocitrate dehydrogenase 2]-L-lysine + 2'-O-acetyl-ADP-ribose
   note: natural substrates, protein
   ids: BRENDA BS429334
- protein acetyllysine N-acetyltransferase (EC 2.3.1.286): NAD+ + [isocitrate dehydrogenase 2]-N6-acetyl-L-lysine413 = nicotinamide + [isocitrate dehydrogenase 2]-L-lysine413 + 2'-O-acetyl-ADP-ribose
   note: natural substrates, protein
   ids: BRENDA BS429333
- protein-lysine desuccinylase (NAD+) (EC 2.3.1.B43): NAD+ + [N-hydroxyarylamine O-acetyltransferase]-N6-acetyl-L-lysine = nicotinamide + [N-hydroxyarylamine O-acetyltransferase]-L-lysine + 2'-O-acetyl-ADP-ribose
   note: natural substrates, protein
   ids: BRENDA BS429335
- protein acetyllysine N-acetyltransferase (EC 2.3.1.286): NAD+ + [nuclear receptor LXR]-N6-acetyl-L-lysine = nicotinamide + [nuclear receptor LXR]-L-lysine + 2'-O-acetyl-ADP ribose
   note: natural substrates, protein
   ids: BRENDA BS429336
- protein acetyllysine N-acetyltransferase (EC 2.3.1.286): NAD+ + [p53 protein]-N6-acetyl-L-lysine = nicotinamide + [p53 protein]-L-lysine + 2'-O-acetyl-ADP-ribose
   note: natural substrates, protein
   ids: BRENDA BS429338
- protein acetyllysine N-acetyltransferase (EC 2.3.1.286): NAD+ + [p53 protein]-N6-acetyl-L-lysine382 = nicotinamide + [p53 protein]-L-lysine382 + 2'-O-acetyl-ADP ribose
   note: natural substrates, protein
   ids: BRENDA BS429337
- protein acetyllysine N-acetyltransferase (EC 2.3.1.286): NAD+ + [PER2 protein]-N6-acetyl-L-lysine = nicotinamide + [PER2 protein]-L-lysine + 2'-O-acetyl-ADP-ribose
   note: natural substrates, protein
   ids: BRENDA BS429339
- protein-lysine desuccinylase (NAD+) (EC 2.3.1.B43): NAD+ + [protein]-N6-malonyl-L-lysine = nicotinamide + [protein]-L-lysine + 2'-O-malonyl-ADP-ribose
   note: natural substrates, protein
   ids: BRENDA BS429341
- protein-lysine desuccinylase (NAD+) (EC 2.3.1.B43): NAD+ + [PrpE protein]-N6-propionyl-L-lysine = nicotinamide + [PrpE protein]-L-lysine + 2'-O-propionyl-ADP-ribose
   note: natural substrates, protein
   ids: BRENDA BS429343
- protein-lysine desuccinylase (NAD+) (EC 2.3.1.B43): NAD+ + [pyruvate dehydrogenase complex]-N6-succinyl-L-lysine = nicotinamide + [pyruvate dehydrogenase complex]-L-lysine + O-succinyl-ADP-ribose
   note: natural substrates, protein
   ids: BRENDA BS429344
- protein-lysine desuccinylase (NAD+) (EC 2.3.1.B43): NAD+ + [RcsB protein]-N6-acetyl-L-lysine180 = nicotinamide + [RcsB protein]-L-lysine180 + 2'-O-acetyl-ADP-ribose
   note: natural substrates, protein
   ids: BRENDA BS429345
- protein-lysine desuccinylase (NAD+) (EC 2.3.1.B43): NAD+ + [response regulator CheY]-N6-acetyl-L-lysine = nicotinamide + [response regulator CheY]-L-lysine + 2'-O-acetyl-ADP-ribose
   note: natural substrates
   ids: BRENDA BS429346
- protein acetyllysine N-acetyltransferase (EC 2.3.1.286): NAD+ + [SREBP-1c]-N6-acetyl-L-lysine = nicotinamide + [SREBP-1c]-L-lysine + 2'-O-acetyl-ADP ribose
   note: natural substrates
   ids: BRENDA BS429347
- protein-lysine desuccinylase (NAD+) (EC 2.3.1.B43): NAD+ + [succinate dehydrogenase]-N6-succinyl-L-lysine = nicotinamide + [succinate dehydrogenase]-L-lysine + O-succinyl-ADP-ribose
   note: natural substrates, protein
   ids: BRENDA BS429348
- protein acetyllysine N-acetyltransferase (EC 2.3.1.286): NAD+ + [thymine DNA glycosylase]-N6-acetyl-L-lysine = nicotinamide + [thymine DNA glycosylase]-L-lysine + 2'-O-acetyl-ADP-ribose
   note: natural substrates, generic, protein
   ids: BRENDA BS429349
- protein-long-chain fatty-acyl-lysine deacylase (NAD+) (EC 2.3.1.B41): NAD+ + [tumor necrosis factor alpha]-N6-acyl-L-lysine20 = nicotinamide + [tumor necrosis factor alpha]-L-lysine20 + 2'-O-acyl-ADP-ribose
   note: natural substrates, generic, protein
   ids: BRENDA BS429350
- protein-lysine desuccinylase (NAD+) (EC 2.3.1.B43): NAD+ + [urate oxidase]-N6-acetyl-L-lysine = nicotinamide + [urate oxidase]-L-lysine + 2'-O-acetyl-ADP-ribose
   note: natural substrates, protein
   ids: BRENDA BS429351
- protein acetyllysine N-acetyltransferase (EC 2.3.1.286): NAD+ + [BMAL1 protein]-N6-acyl-L-lysine = nicotinamide + [BMAL1 protein]-L-lysine + 2'-O-acyl-ADP-ribose
   note: natural substrates, generic
   ids: BRENDA BS436517
- protein acetyllysine N-acetyltransferase (EC 2.3.1.286): NAD+ + [Fluor de Lys protein]-N6-acyl-L-lysine = nicotinamide + [Fluor de Lys protein]-L-lysine + 2'-O-acyl-ADP-ribose
   note: natural substrates, generic
   ids: BRENDA BS436518
- protein-lysine desuccinylase (NAD+) (EC 2.3.1.B43): NAD+ + [forkhead box O3]-N6-acetyl-L-lysine = nicotinamide + [forkhead box O3]-L-lysine + 2'-O-acetyl-ADP-ribose
   note: natural substrates
   ids: BRENDA BS436519
- protein-lysine desuccinylase (NAD+) (EC 2.3.1.B43): NAD+ + [glucose-6-phosphate dehydrogenase]-N6-acetyl-L-lysine = nicotinamide + [glucose-6-phosphate dehydrogenase]-L-lysine + 2'-O-acetyl-ADP-ribose
   note: natural substrates
   ids: BRENDA BS436520
- protein acetyllysine N-acetyltransferase (EC 2.3.1.286): NAD+ + [glutamate oxaloacetate transaminase 2]-N6-acetyl-L-lysine = nicotinamide + [glutamate oxaloacetate transaminase 2]-L-lysine + 2'-O-acyl-ADP-ribose
   note: natural substrates, generic
   ids: BRENDA BS436521
- protein acetyllysine N-acetyltransferase (EC 2.3.1.286): NAD+ + [heat shock protein 10]-N6-acetyl-L-lysine56 = nicotinamide + [heat shock protein 10]-L-lysine + 2'-O-acetyl-ADP-ribose
   note: natural substrates
   ids: BRENDA BS436522
- protein-long-chain fatty-acyl-lysine deacylase (NAD+) (EC 2.3.1.B41): NAD+ + [histone 3]-N6-palmitoyl-L-lysine = nicotinamide + [histone 3]-L-lysine + 2'-O-palmitoyl-ADP ribose
   note: natural substrates
   ids: BRENDA BS436523
- protein-long-chain fatty-acyl-lysine deacylase (NAD+) (EC 2.3.1.B41): NAD+ + [histone H3]-N6-acetyl-L-lysine18 = nicotinamide + [histone H3]-L-lysine + 2'-O-acetyl-ADP ribose
   note: natural substrates
   ids: BRENDA BS436524
- protein-long-chain fatty-acyl-lysine deacylase (NAD+) (EC 2.3.1.B41): NAD+ + [histone H3]-N6-acetyl-L-lysine56 = nicotinamide + [histone H3]-L-lysine + 2'-O-acetyl-ADP ribose
   note: natural substrates
   ids: BRENDA BS436525
- protein acetyllysine N-acetyltransferase (EC 2.3.1.286): NAD+ + [protein]-N6-myristoyl-L-lysine = nicotinamide + [protein]-L-lysine + 2'-O-myristoyl-ADP-ribose
   note: natural substrates, protein
   ids: BRENDA BS436529
- protein acetyllysine N-acetyltransferase (EC 2.3.1.286): NAD+ + [very long-chain acyl-CoA dehydrogenase]-N6-acetyl-L-lysine = nicotinamide + [very long-chain acyl-CoA dehydrogenase]-L-lysine + 2'-O-acetyl-ADP-ribose
   note: natural substrates, generic
   ids: BRENDA BS436531
- protein acetyllysine N-acetyltransferase (EC 2.3.1.286): [Acs protein]-N6-acetyl-L-lysine609 + NAD+ + H2O = [Acs protein]-L-lysine609 + 2''-O-acetyl-ADP-D-ribose + nicotinamide
   note: natural substrates
   ids: BRENDA BS446381
- protein acetyllysine N-acetyltransferase (EC 2.3.1.286): [Alba protein]-N6-acetyl-L-lysine16 + NAD+ + H2O = [Alba protein]-L-lysine16 + 2''-O-acetyl-ADP-D-ribose + nicotinamide
   note: natural substrates
   ids: BRENDA BS446383